Organism: Saccharomyces cerevisiae S288C
EC: 2.7.11.1
General function: regulation of cell cycle

## Pathways
Stress-activated signalling pathways: high osmolarity test 1 (PW002773)

## Gene Ontology
Function: intracellular signal transduction; protein autophosphorylation; G2/M transition of mitotic cell cycle; morphogenesis checkpoint; cellular bud neck septin ring; protein kinase activity; cellular protein catabolic process; protein localization to septin ring; regulation of cell cycle; ATP binding; nucleus; cellular bud neck; protein serine/threonine kinase activity; peptidyl-serine phosphorylation; protein phosphorylation

Protein: Probable serine/threonine-protein kinase HSL1 (HSL1, YKL101W, UniProt P34244)